MNXR180643: spectral decomposition of red LED (674nm)

Reaction: 53.1455496802 Photon (608 to 666 nm, orange/red) [side 1] + 132.0294124332 Photon (659 to 684 nm, red) [side 1] + 145.0642850706 Photon (662 to 691 nm, red) [side 1] = 200 Photon (380 to 750 nm, visible spectrum) [side 2]
Not balanced or not checked. Transport between compartments.
Compounds:
- Photon (608 to 666 nm, orange/red) (MNXM145673; biggM:photon646)
- Photon (659 to 684 nm, red) (MNXM145690; biggM:photon673)
- Photon (662 to 691 nm, red) (MNXM145691; biggM:photon680)
- Photon (380 to 750 nm, visible spectrum) (MNXM145712; biggM:photonVis)

The same reaction in each source database:
- ModelSEED rxn34340 (spectral decomposition of red LED (674nm); R_PRISM_red_LED_674nm): photon (380 to 750 nm, visible spectrum) [outside] = 0.265727748401 photon (608 to 666 nm, orange/red) [inside] + 0.660147062166 photon (659 to 684 nm, red) [inside] + 0.725321425353 photon (662 to 691 nm, red) [inside]
